UDP-GlcNAc biosynthesis, prokaryotes, Fru-6P => UDP-GlcNAc
KEGG module M00909
Class: Pathway modules > Glycan metabolism > Nucleotide sugar biosynthesis

Reaction steps
Step 1: D-Fructose 6-phosphate => D-Glucosamine 6-phosphate. L-Glutamine + D-Fructose 6-phosphate <=> L-Glutamate + D-Glucosamine 6-phosphate (R00768, EC 2.6.1.16); catalysed by glutamine---fructose-6-phosphate transaminase (isomerizing) (glmS, GFPT, K00820). Genes: human GFPT1, GFPT2; budding yeast GFA1, YMR084W; Arabidopsis GFAT; E. coli glmS.
Step 2: D-Glucosamine 6-phosphate => alpha-D-Glucosamine 1-phosphate. alpha-D-Glucosamine 1-phosphate <=> D-Glucosamine 6-phosphate (R02060, EC 5.4.2.10); catalysed by phosphoglucosamine mutase (glmM, K03431), phosphogalactosamine/phosphoglucosamine mutase (K28126). Genes: E. coli glmM.
Step 3: alpha-D-Glucosamine 1-phosphate => N-Acetyl-alpha-D-glucosamine 1-phosphate. Acetyl-CoA + alpha-D-Glucosamine 1-phosphate <=> CoA + N-Acetyl-alpha-D-glucosamine 1-phosphate (R05332, EC 2.3.1.157); catalysed by bifunctional UDP-N-acetylglucosamine pyrophosphorylase / glucosamine-1-phosphate N-acetyltransferase (glmU, K04042), UDP-N-acetylglucosamine diphosphorylase / glucose-1-phosphate thymidylyltransferase / UDP-N-acetylgalactosamine diphosphorylase / glucosamine-1-phosphate N-acetyltransferase / galactosamine-1-phosphate N-acetyltransferase (K23144), glucosamine-1-phosphate N-acetyltransferase (glmU, K28192). Genes: E. coli glmU.
Step 4: N-Acetyl-alpha-D-glucosamine 1-phosphate => UDP-N-acetyl-alpha-D-glucosamine. UTP + N-Acetyl-alpha-D-glucosamine 1-phosphate <=> Diphosphate + UDP-N-acetyl-alpha-D-glucosamine (R00416, EC 2.7.7.23); catalysed by UDP-N-acetylglucosamine/UDP-N-acetylgalactosamine diphosphorylase (UAP1, K00972), bifunctional UDP-N-acetylglucosamine pyrophosphorylase / glucosamine-1-phosphate N-acetyltransferase (glmU, K04042), UDP-N-acetylglucosamine pyrophosphorylase (glmU, K11528), UDP-N-acetylglucosamine diphosphorylase / glucose-1-phosphate thymidylyltransferase / UDP-N-acetylgalactosamine diphosphorylase / glucosamine-1-phosphate N-acetyltransferase / galactosamine-1-phosphate N-acetyltransferase (K23144). Genes: human UAP1, UAP1L1; budding yeast QRI1; Arabidopsis GlcNAc1pUT1, GlcNAc1pUT2; E. coli glmU.

Required orthologs, block by block
Step 1: glutamine---fructose-6-phosphate transaminase (isomerizing) (glmS, GFPT, K00820)
Step 2: phosphoglucosamine mutase (glmM, K03431) or phosphogalactosamine/phosphoglucosamine mutase (K28126)
Step 3: bifunctional UDP-N-acetylglucosamine pyrophosphorylase / glucosamine-1-phosphate N-acetyltransferase (glmU, K04042) or UDP-N-acetylglucosamine diphosphorylase / glucose-1-phosphate thymidylyltransferase / UDP-N-acetylgalactosamine diphosphorylase / glucosamine-1-phosphate N-acetyltransferase / galactosamine-1-phosphate N-acetyltransferase (K23144) or [glucosamine-1-phosphate N-acetyltransferase (glmU, K28192), then [UDP-N-acetylglucosamine pyrophosphorylase (glmU, K11528) or UDP-N-acetylglucosamine/UDP-N-acetylgalactosamine diphosphorylase (UAP1, K00972)]]

Logical definition
K00820 (K03431,K28126) (K04042,K23144,(K28192 (K11528,K00972)))

Organisms with the complete set
* 8434 genomes: Bacteria 8009, Archaea 308, Other 117
* Including Escherichia coli K-12 MG1655, Bacillus subtilis subsp. subtilis 168

Pathways
* Amino sugar and nucleotide sugar metabolism (map00520)
* Metabolic pathways (map01100)
* Biosynthesis of nucleotide sugars (map01250)

References
* Mengin-Lecreulx D and van Heijenoort J. Copurification of glucosamine-1-phosphate acetyltransferase and N-acetylglucosamine-1-phosphate uridyltransferase activities of Escherichia coli: characterization of the glmU gene product as a bifunctional enzyme catalyzing two subsequent steps in the pathway for UDP-N-acetylglucosamine synthesis. J Bacteriol 176:5788-95 (1994) PMID:8083170
* Zhang Z et al. Identification of novel acetyltransferase activity on the thermostable protein ST0452 from Sulfolobus tokodaii strain 7. J Bacteriol 192:3287-93 (2010) doi:10.1128/JB.01683-09
* Namboori SC and Graham DE. Acetamido sugar biosynthesis in the Euryarchaea. J Bacteriol 190:2987-96 (2008) doi:10.1128/JB.01970-07
